Misonidazole
Mus musculus, Comparative Toxicogenomics Database, MeSH D008920

Misonidazole results in increased activity of protein:
- Gusb (PMID 6696821)
- Th (PMID 2875048)

Misonidazole results in increased expression of protein:
- Th (PMID 2875048)

Interactions in context:
- Dexamethasone inhibits the reaction [Misonidazole results in increased activity of GUSB protein] (PMID 6696821)
- Flurbiprofen inhibits the reaction [Misonidazole results in increased activity of GUSB protein] (PMID 6696821)
- Phenytoin inhibits the reaction [Misonidazole results in increased activity of GUSB protein] (PMID 6696821)
